# P2Y purinoceptor 1
KEGG ortholog K04270
Symbol: P2RY1

Pathways
  Rap1 signaling pathway (map04015)
  Neuroactive ligand-receptor interaction (map04080)
  Neuroactive ligand signaling (map04082)
  Platelet activation (map04611)
  Taste transduction (map04742)

Functional classification
  KEGG Orthology (KO) > Brite Hierarchies > Protein families: signaling and cellular processes > G protein-coupled receptors
  G protein-coupled receptors > Rhodopsin family > Base and nucleoside > Purine / pyrimidine

Genes in model organisms
  Homo sapiens (human): P2RY1
  Mus musculus (house mouse): P2ry1
  Rattus norvegicus (rat): P2ry1
  Danio rerio (zebrafish): p2ry1, si:dkey-78k11.9

Cross-references
  GO: 0045028
  TC: 9.A.14.13.22

References
  Ayyanathan K et al. Cloning and chromosomal localization of the human P2Y1 purinoceptor. Biochem Biophys Res Commun 218:783-8 (1996) PMID:8579591
